Reaction: PMF [side 1] + creatinine [side 1] = PMF [side 2] + creatinine [side 2]
Mass and charge balanced. Transport between compartments.
Compounds:
- PMF (MNXM01; mnx:PMF), H, charge 1, SMILES [H+]
- creatinine (MNXM728946; chebi:16737), C4H7N3O, charge 0, SMILES CN1CC(=O)NC1=N

The same reaction in each source database:
- BiGG: H+ [cytosol] + Creatinine [cytosol] = H+ [periplasm] + Creatinine [periplasm]
- BiGG: H+ [cytosol] + Creatinine [cytosol] = H+ [extracellular] + Creatinine [extracellular]
- VMH: h [extracellular] + creatinine [extracellular] => h [cytosol] + creatinine [cytosol]

Names: Cretinine transport via proton symport reversible periplasm; HMR 9619

Source identifiers: BiGG CRTNtpp, BiGG HMR_9619, VMH HMR_9619
MetaNetX MNXR155364
